# MOG
Organism: Homo sapiens
Protein name: Myelin-oligodendrocyte glycoprotein

Ligands in cell-cell communication lists:
OLAH (S-acyl fatty acid synthase thioesterase, medium chain): listed by EMBRACE (via LIANA), LRdb, OmniPath ligrecextra, Ramilowski 2015, iTALK; putative
NRG2 (Pro-neuregulin-2, membrane-bound isoform): listed by Cellinker (via LIANA), LIANA consensus, NicheNet v2
GLG1 (Golgi apparatus protein 1): listed by Cellinker (via LIANA), NicheNet v2
HBEGF (Proheparin-binding EGF-like growth factor): listed by Cellinker (via LIANA), NicheNet v2
ADRB2 (Beta-2 adrenergic receptor): listed by Cellinker (via LIANA)
CD4 (T-cell surface glycoprotein CD4): listed by Cellinker (via LIANA)
FCGR1A (High affinity immunoglobulin gamma Fc receptor I): listed by Cellinker (via LIANA)
FCGR2A (Low affinity immunoglobulin gamma Fc region receptor II-a): listed by Cellinker (via LIANA)
KIR2DL4 (Killer cell immunoglobulin-like receptor 2DL4): listed by Cellinker (via LIANA)
LRIG1 (Leucine-rich repeats and immunoglobulin-like domains protein 1): listed by NicheNet v2
LRRTM2 (Leucine-rich repeat transmembrane neuronal protein 2): listed by NicheNet v2
LRRTM3 (Leucine-rich repeat transmembrane neuronal protein 3): listed by NicheNet v2
VSTM4 (V-set and transmembrane domain-containing protein 4): listed by NicheNet v2